Pathogenesis of aldosterone-producing adenomas (APAs) associated with somatic mutations KCNJ5 (1), ATP1A1 (2), ATP2B3 (3), CLCN2 (4), SLC30A1 (5), CACNA1D (6), CACNA1H (7), GNA11/Q (8), CTNNB1 (9), PRKACA (10), and CADM1 (11)
Somatic Mutations Associated with Aldosterone-Producing Adenomas (APAs). Aina Nadheera Abd Rahman, et al. Genes (Basel). 2025 Jul;16(7). PMC12295362, F1

Overview of the pathogenesis of aldosterone-producing adenomas (APAs) associated with somatic mutations KCNJ5 (1), ATP1A1 (2), ATP2B3 (3), CLCN2 (4), SLC30A1 (5), CACNA1D (6), CACNA1H (7), GNA11/Q (8), CTNNB1 (9), PRKACA (10), and CADM1 (11). Somatic mutations in KCNJ5, ATP1A1, and ATP2B3 impair ion transport, resulting in membrane depolarization and elevated calcium concentrations, which are the key drivers of aldosterone synthesis. Similarly, mutations in CLCN2 and SLC30A1 alter chloride, zinc, and sodium ion transport, indirectly potentiating calcium signalling. Calcium influx is also enhanced by activating mutations in voltage-gated calcium channels, CACNA1D and CACNA1H, contributing to the sustained stimulation of CYP11B2 expression. The constitutive activation of G-protein signalling due to GNA11 and GNAQ mutations, along with aberrant Wnt/β-catenin signalling from CTNNB1 mutations, leads to an increased transcription of CYP11B2 and Wnt/β-catenin target genes that promote cellular proliferation and differentiation. Likewise, activating mutations in PRKACA enhance the cAMP/PKA pathway activity and the transcription factor cAMP-response element-binding protein (CREB), leading to increased gene expression of PKA targets. Uniquely, CADM1 mutations disrupt cell–cell communication via gap junctions, which is thought to regulate aldosterone production. Created with BioRender.com

Candidate Homo sapiens genes, from OCR of the figure and alias matching: CADM1, GNAS, KCNJ5, ATP2B3, CLCN2, SLC30A1, ATP1A1, CA13, CACNA1D, CACNA1H, CTNNB1, CYP11B2
